Hydrochlorothiazide
Bos taurus, Comparative Toxicogenomics Database, MeSH D006852

Hydrochlorothiazide binds to protein:
- ALB (PMID 18059056)
